Reaction: H+ + NADPH + 16alpha-Hydroxyandrost-4-ene-3,17-dione <-> NADP+ + 16alpha-Hydroxydehydroepiandrosterone (SABIO-RK)